Relations of Homo sapiens 2,3-diketogulonate in HumanCyc, through Pathway Commons
These relations were computed from reaction records, so a cited paper may support only one of the underlying steps.

2,3-diketogulonate is produced from dehydroascorbate (bicyclic form); dehydroascorbide(1-) [PMID 9296457].